Relations of Homo sapiens RFX3 in Comparative Toxicogenomics Database, through Pathway Commons
Pathway Commons computed the links between genes from records about chemicals. Many just mean that two genes share a chemical or a treatment in the cited papers.

RFX3 has its expression controlled by NOG [PMID 27188386].
RFX3 has its state changed by ABCB1 [PMID 25728017, 28903495]; ALAD [PMID 16341691, 19515364, 20510440, 28903495, 30025905, 30081045]; ALDH2 [PMID 28212632, 28903495]; BACH1 [PMID 28903495, 36096218]; GCLM [PMID 25728017, 28903495]; GSTT1 [PMID 25728017, 28903495]; HECTD4 [PMID 28212632, 28903495]; MT2A [PMID 22005883, 28903495]; MYL2 [PMID 28212632, 28903495]; SLC11A2 [PMID 25483413, 28903495]; SLC4A7 [PMID 17687451, 28903495]; STIM1 [PMID 24953315, 28903495]; TRPC1 [PMID 24953315, 28903495]; VDR [PMID 19515364, 20692022, 23433214, 28903495].
RFX3 is affected by (-)-epigallocatechin 3-gallate [PMID 22079256]; 17beta-estradiol [PMID 31614463]; Arsenic [PMID 16835338]; N(alpha)-methyl-L-tryptophan [PMID 31054353]; Zinc deficiency [PMID 18356318]; atrazine [PMID 22378314, 25929836]; benzo[a]pyrene [PMID 27901495]; bisphenol A [PMID 31601247]; caffeine [PMID 35688186]; cyclosporin A [PMID 20106945, 25562108]; diazinon [PMID 22964155]; dimethyl sulfoxide [PMID 24834073]; diuron [PMID 35967413]; dorsomorphin [PMID 27188386]; entinostat [PMID 26272509, 27188386]; ethyl methanesulfonate [PMID 23649840]; formaldehyde [PMID 23649840]; lead(0) [PMID 28903495]; methyl methanesulfonate [PMID 23649840]; methylmercury chloride [PMID 28001369]; panobinostat [PMID 27188386]; paracetamol [PMID 29067470]; potassium chromate [PMID 22079256]; sodium arsenite [PMID 34032870]; sunitinib [PMID 31533062].
RFX3 is affected by trichostatin A [PMID 24935251, 26272509, 27188386]; urethane [PMID 28818685]; valproic acid [PMID 23179753, 24383497, 24935251, 25192806, 26272509, 27188386 and 3 more].